MNXR206123: reaction in the MetaNetX namespace

Reaction: Neoprontosil (MNXM1560686) + 5 H(+) (MNXM1) + 2 NH4(+) (MNXM729302) + 5 NADPH (MNXM738702) = 5 NADP(+) (MNXM5) + 3 sulfanilamide (MNXM725453) + 4 H2O (WATER)
Mass and charge balanced.
Compounds:
- Neoprontosil (MNXM1560686; vmhM:neopront), C18H14N4O10S3, charge -2, SMILES CC([O-])=NC1=C(S(=O)(=O)[O-])C=C2C=C(S(=O)(=O)O)/C(=N\NC3=CC=C(S(N)(=O)=O)C=C3)C(=O)C2=C1
- H(+) (MNXM1; mnx:PROTON), H, charge 1, SMILES [H+]
- NH4(+) (MNXM729302; chebi:28938), H4N, charge 1, SMILES [H][N+]([H])([H])[H]
- NADPH (MNXM738702; chebi:57783), C21H26N7O17P3, charge -4, SMILES NC(=O)C1=CN([C@@H]2O[C@H](COP(=O)([O-])OP(=O)([O-])OC[C@H]3O[C@@H](N4C=NC5=C4N=CN=C5N)[C@H](OP(=O)([O-])[O-])[C@@H]3O)[C@@H](O)[C@H]2O)C=CC1
- NADP(+) (MNXM5; chebi:58349), C21H25N7O17P3, charge -3, SMILES NC(=O)C1=CC=C[N+]([C@@H]2O[C@H](COP(=O)([O-])OP(=O)([O-])OC[C@H]3O[C@@H](N4C=NC5=C4N=CN=C5N)[C@H](OP(=O)([O-])[O-])[C@@H]3O)[C@@H](O)[C@H]2O)=C1
- sulfanilamide (MNXM725453; chebi:45373), C6H8N2O2S, charge 0, SMILES NC1=CC=C(S(N)(=O)=O)C=C1
- H2O (WATER; mnx:WATER), H2O, charge 0, SMILES [H]O[H]

The same reaction in each source database:
- VMH NEOPRONT_AR_NADP: 5 Nicotinamide adenine dinucleotide phosphate - reduced + 5 h + 2 Ammonium + Neoprontosil => 4 Water + 5 Nicotinamide adenine dinucleotide phosphate + 3 Sulfanilamide
